STK10 (serine/threonine kinase 10)
Signalling relations curated in SPIKE. Organism: Homo sapiens.

- Interacts with: FLT3 [PMID 18239682]